Primary focal segmental glomerulosclerosis (FSGS)
Organism: Homo sapiens. WikiPathways WP2572.
Classified as: focal segmental glomerulosclerosis; kidney failure pathway; glomerular capillary endothelial cell; glomerular visceral epithelial cell

Primary or idiopathic focal segmental glomerulosclerosis (FSGS) is a cause of nephrotic syndrome in children and adolescents.  It is also an important cause of end stage renal disease in adults. FSGS is mainly associated with foot process effacement, proliferation of mesangial, endothelial and epithelial cells in the early stages followed by collapse of glomerular capillaries leading to scarring. It may lead to dramatic manifestations such as proteinuria, hypoaluminemia, and hypertension. Also, there are many inheritable genetic abnormalities that can cause podocyte damage of FSGS caused by mutations in proteins that are important for podocyte function. The genes include CD2AP, MYO1E, WNT1, and LAMB2.
On the far left, the diagram illustrates molecular interactions between a normal podocyte and matrix interactions. ACTN4 and SYNPO and DAG1 interacting with AGRN associate with the actin cytoskeleton; these actin associated proteins might play a role in maintaining podocyte and GBM architecture. DAG1 binds to UTRN, which in turn binds an actin filament, thus completing the link between the actin-based cytoskeleton and the extracellular matrix. Podocyte foot processes are anchored to the glomerular basement membrane (GBM) via ITGB1 and ITGA3 integrin complex and DAG1-UTRN complex. Transmembrane proteins such as LAMA5 and CD151 bind to ITGB1 and ITGA3, respectively. The intracellular integrins combine with cytoskeletal via intermediates which include TLN1, VCL, and PAX complex and the ILK, PARVA, and LIMS1 complex. (Guanghua Hu et. al 2013 - Biomedicine and Aging Pathology vol 3)
Upon primary podocyte injury, there are multiple pathways involved in podocyte injury. "Sustaining NPHS1 and phosphorylation might contribute to both anti-apoptotic signaling and actin polymerization. The CD80 pathway may be targeted by TLR4 or blocking the binding of B7-1 to slit diaphragm structure proteins such as KIRREL2/3. PLAUR could be inhibited by interfering with binding of PLAUR and ITGAV/B3 integrin, inhibiting ITGB3 integrin activation, or inhibiting binding of ITGAV/B3 integrin to VTN. The notch pathway can be targeted by interfering with its upstream activation by blocking the TGF-β1 effect, inhibiting γ-secretase, which is required for proteolytic receptor activation, or interfering with target gene transcription." (Reiser J. et al 2010 - Kidney Int vol 77) Post podocyte development, increased activation of NOTCH1 and WNT/CTNNB1 activities contribute to glomerulosclerosis. Expression of JAG1 on the ligand-expressing cell induces proteolytic cleavage of the Notch receptor on the signal-receiving cell, releasing the NOTCH1. DKK1 inhibits WNT1 binding to LRP5/6. By inhibiting the destruction of CTNNB1, CTNNB1 is stablilized. "The CTSL pathway could be targeted by specifically inhibiting CTSL expression or activity, shifting the equilibrium of SYNPO toward the phosphorylated form by inhibiting calcineurin-mediated dephosphorylation or enhancing PKA or CAMK2B-mediated phosphorylation, protecting SYNPO and DNM1 by compounds that bind to the CTSL cleavage site, or delivering cleavage-resistant SYNPO and DNM1 mutants." (Reiser J. et al 2010 - Kidney Int vol 77)
The destruction of podocyte's cytoskeleton architecture leads to lose of normal podocyte epitopes such as VIM, SYNPO, and WT1, and lose of cyclin-dependent kinase inhibitors CDKN1C and CDKN1B. Also, podocytes acquire proliferation of CDKN1A. This leads to podocytopenia which have been shown to cause primary FSGS and then followed by end-stage renal disease (ESRD). FSGS is also induced by microRNA-193a and its downregulation of WT1, destroying podocyte foot processes.
There is insufficient evidence that segmental glomerular lesions can be caused by other drugs or toxins, apart from some used experimentally such as doxorubicin and puromycin aminonucleoside. 
Treatments such as steroids, high-dose cyclosporine, ritxuximab can reduce proteinuria based on their immunosuppressive properties and through stabilization of the podocyte actin cytoskeleton. 

Proteins on this pathway have targeted assays available via the CPTAC Assay Portal.

Interactions:
- MYO1E -- NPHS1
- MICRORNA 193A [nucleus] inhibits WT1
- (CD2AP, FAT1, PODXL, NPHS1, WT1) leads to STABILIZES PODOCYTE CYTOSKELETON
- MYH9 -- LMX1B
- TT catalyses TT
- DKK1 leads to DESTRUCTION OF PODOCYTE ARCHITECTURE
- DKK1 inhibits WNT1
- DESTRUCTION OF PODOCYTE ARCHITECTURE leads to SYNPO
- CsA inhibits SYNPO
- (VCL, FAK (PTK2), SYNPO, ACTN4, LIMS1, TLN1, ILK, DAG1, PARVA, UTRN) leads to PRIMARY INJURY
- PRIMARY INJURY leads to (TLR4, IRF6, RITUXIMAB, MYCOPHENOLATE MOFETIL, CD80)
- (PTPRO, KRT8, CDKN1B, CR1, PAX2, PODXL, CDKN1C, MME, VIM, CDKN1A, PCNA, MKI67, CDH2, CLDN1, WT1, SYNPO) leads to PODOCYTOPENIA
- PODOCYTOPENIA leads to PRIMARY FSGS
- PRIMARY FSGS leads to End stage renal disease
- ANTICLA4 leads to CD80
- RITUXIMAB leads to (TLR4, IRF6, RITUXIMAB, MYCOPHENOLATE MOFETIL, CD80)
- NCK1 leads to P13K
- NCK1 leads to ACTIN
- P13K leads to AKT1
- AKT1 is converted to APOPTOSIS
- MYCOPHENOLATE MOFETIL leads to CD80
- FYN leads to NPHS1
- NOTCH1 leads to CTNNB1 (dashed line)
- CTNNB1 leads to NOTCH1 (dashed line)
- CALCIUM leads to CALCINEURIN
- CALCIUM leads to CALCIUM

Also drawn, without a connecting line: (COL4A5, COL4A3, COL4A4); NEPHRIN (NPHS1); NPHS2; PODOCIN (NPHS2); PHOSPHOLIPASE CE1 (PLCE1); PLCE1; CD2AP; AACTININ4 (ACTN4); ACTN4; TRPC6; FORMIN INF2; INF2; NON-MUSCLE MYOSIN-1E (MYO1E); LMX1B; SCARB2; CD151; PODXL; ITGB4; NPHS1; LAMB2; FAT1; MT-TL1 (TRNL1); WT1; HHARP (SMARCAL1); NMMHC (MYH9); PCNA [nucleus]; IRF6; 14-3-3 (YWHAQ); CTSL; MKI67 [nucleus]; CAMK2B; VIM; LRP5; LRP6; TLR4; NOTCH1; PTPRO; CDKN1A; MME; PAX2; SYNPO [extracellular region]; CR1; KRT8; CDH2; CLDN1; UTRN [extracellular region]; PLCG1; VCL [extracellular region]; LIMS1 [extracellular region]; CDKN1C; ILK [extracellular region]; CDKN1B; TLN1 [extracellular region]; ITGAV; DAG1 [extracellular region]; ITGB3; TGFB1; ITGA3; VTN

Genes and proteins (73): ITGAV, TLR4, CAMK2B, AKT1, DNM1, KIRREL3, ITGB3, VCL, JAG1, KIRREL2, NCK1, CD151, CTSL, PTPRO, LAMA5, DKK1, FYN, PLAUR, PTK2, IRF6, VTN, YWHAQ, SYNPO, TGFB1, AGRN, CD2AP, KRT8, NPHS2, LAMB2, NPHS1, PLCG1, CDKN1B, CR1, PAX2, PODXL, LMX1B, MYO1E, SCARB2, TRNL1, FAT1, ITGB4, COL4A5, CDKN1C, MME, VIM, CDKN1A, PLCE1, ACTN4, MYH9, SMARCAL1, WT1, INF2, TRPC6, PCNA, MKI67, CDH2, CLDN1, COL4A3, COL4A4, LIMS1, CD80, NOTCH1, CTNNB1, LRP6, LRP5, TLN1, ILK, ITGB1, ITGA3, DAG1, PARVA, UTRN, WNT1

Metabolites: CsA (PubChem-compound 5284373), RITUXIMAB (CAS 174722-31-7), MYCOPHENOLATE MOFETIL (PubChem-compound 5281078)

Diagram labels: Podocyte-associated genetic glomerular diseases; Legend; TRANSMISSION; CHROMOSOME; PROTEIN; GENE; TYPE; TT: Therapeutic target increase; 19Q13.1; Autosomal recessive; TT: Therapeutic target decrease; 1Q25-Q31; 10Q23; 6P12.3; Autosomal dominant / Autosomal recessive; 19Q13; Autosomal dominant; 11Q21-22; 14Q; 15Q21-Q22; 9Q33.3; 4Q21.1; 11P15.5; 17Q25; 3P21; NUCLEUS; Maternal; PODOCYTE; 11P13; 2Q35; Complex; 22Q12.3; GLOMERULAR BASEMENT MEMBRANE; F-ACTIN; PKA; NORMAL PODOCYTE; Y-SECRETASE; NORMAL EPITOPES; Proteins involved in podocyte cytoskeleton; SLIT DIAPHRAGM DISRUPTION; PAX
Notes on components:
- CDH2: "CADHERIN" originally
References:
- Gebeshuber CA et al. (2013) Focal segmental glomerulosclerosis is induced by microRNA-193a and its downregulation of WT1. Nat Med. PMID 23502960
- Howie AJ (2011) Problems with 'focal segmental glomerulosclerosis'. Pediatr Nephrol. PMID 21125407
- Hu, G et al. (2013) Mechanism of podocyte detachment: Targeting transmembrane molecules between podocytes and glomerular basement membrane Biomedicine & Aging Pathology. DOI doi.org/10.1016/j.biomag.2013.01.007
- Canaud G et al. (2010) Therapeutic approach to focal and segmental glomerulosclerosis recurrence in kidney transplant recipients. Transplant Rev (Orlando). PMID 20537521
- Rood IM et al. (2012) Genetic causes of focal segmental glomerulosclerosis: implications for clinical practice. Nephrol Dial Transplant. PMID 22334613
- Meyrier A (2011) Focal and segmental glomerulosclerosis: multiple pathways are involved. Semin Nephrol. PMID 21839365
- Kato H et al. (2012) Repair problems in podocytes: Wnt, Notch, and glomerulosclerosis. Semin Nephrol. PMID 22958489
- Reiser J et al. (2010) Toward the development of podocyte-specific drugs. Kidney Int. PMID 20130528